L-fucose degradation in Streptococcus pneumoniae serotype 4 (strain ATCC BAA-334 / TIGR4)

Class: Carbohydrate degradation

Sub-pathway: L-lactaldehyde and glycerone phosphate from L-fucose
Step 1 of 3: L-fucose isomerase, gene fucI (SP_2158), UniProt Q97N97, EC 5.3.1.25
  L-fucose = L-fuculose [RHEA:17233]
  Cofactors: Mn(2+)
  Location: Cytoplasm
  Evidence for the pathway: by sequence model
